Curated chemical-gene interactions, Comparative Toxicogenomics Database
Organism: Homo sapiens

The compound results in decreased expression of mRNA:
- CXCL8, EREG, IL24, MET (PMID 32816093)

The compound binds to protein:
- ADRA1A, ADRA1B, ADRA1D (PMID 15306222)

The compound results in increased activity of protein:
- CASP3, CASP7 (PMID 22700542)
- REN (PMID 6173514)

The compound results in decreased activity of protein:
- ABCB4 (PMID 28437613)
- KCNH2 (PMID 24052561)

Interactions in context:
- the compound inhibits the reaction [[Epinephrine results in increased activity of ADRA1A protein] which results in increased abundance of Calcium] (PMID 15306222)
- the compound inhibits the reaction [[Phenylephrine co-treated with ADRA1A protein] results in increased phosphorylation of MAPK1 protein] (PMID 15306222)
- the compound inhibits the reaction [[Phenylephrine co-treated with ADRA1A protein] results in increased phosphorylation of MAPK3 protein] (PMID 15306222)
- the compound inhibits the reaction [[Phenylephrine results in increased activity of ADRA1A protein] which results in increased abundance of Calcium] (PMID 15306222)
- the compound inhibits the reaction [[Epinephrine results in increased activity of ADRA1B protein] which results in increased abundance of Calcium] (PMID 15306222)
- the compound inhibits the reaction [[Phenylephrine co-treated with ADRA1B protein] results in increased phosphorylation of MAPK1 protein] (PMID 15306222)
- the compound inhibits the reaction [[Phenylephrine co-treated with ADRA1B protein] results in increased phosphorylation of MAPK3 protein] (PMID 15306222)
- the compound inhibits the reaction [[Phenylephrine results in increased activity of ADRA1B protein] which results in increased abundance of Calcium] (PMID 15306222)
- the compound inhibits the reaction [[Epinephrine results in increased activity of ADRA1D protein] which results in increased abundance of Calcium] (PMID 15306222)
- the compound inhibits the reaction [[Phenylephrine co-treated with ADRA1D protein] results in increased phosphorylation of MAPK1 protein] (PMID 15306222)
- the compound inhibits the reaction [[Phenylephrine co-treated with ADRA1D protein] results in increased phosphorylation of MAPK3 protein] (PMID 15306222)
- the compound inhibits the reaction [[Phenylephrine results in increased activity of ADRA1D protein] which results in increased abundance of Calcium] (PMID 15306222)
- Palmitic Acid promotes the reaction [the compound results in increased activity of CASP3 protein] (PMID 22700542)
- Palmitic Acid promotes the reaction [the compound results in increased activity of CASP7 protein] (PMID 22700542)
- the compound inhibits the reaction [KCNH2 protein results in increased transport of Thallium] (PMID 19583963)
- the compound inhibits the reaction [SLC22A2 protein results in increased uptake of 4-(4-dimethylaminostyryl)-1-methylpyridinium] (PMID 21599003)
- the compound inhibits the reaction [SLC22A3 protein results in increased uptake of 1-Methyl-4-phenylpyridinium] (PMID 12411423)
- the compound inhibits the reaction [SLC47A1 protein results in increased uptake of 1-Methyl-4-phenylpyridinium] (PMID 22419765)
- the compound inhibits the reaction [SLC47A2 protein results in increased uptake of 1-Methyl-4-phenylpyridinium] (PMID 22419765)
- SULT1A1 protein results in increased sulfation of the compound (PMID 11181495)
- SULT1A3 protein results in increased sulfation of the compound (PMID 11181495)

Effects on cell and tissue processes:
- the compound results in increased lipid catabolic process, in Adipose Tissue (PMID 4345990)
- the compound inhibits the reaction [Melatonin results in increased negative regulation of blood circulation], in Kidney (PMID 21148765)
- the compound affects regulation of blood pressure, in Blood Vessels (PMID 2582692)
- the compound inhibits the reaction [[Plant Extracts co-treated with Tranylcypromine] results in increased regulation of blood pressure], in Blood Vessels (PMID 7297422)
- the compound results in decreased regulation of blood pressure, in Cardiovascular System (PMID 19175021, 3578343)
- the compound results in decreased regulation of blood pressure, in Blood Vessels (PMID 26372)
- the compound affects regulation of cardiac muscle cell contraction, in Pluripotent Stem Cells, Myocytes, Cardiac (PMID 25237062)
- the compound results in increased regulation of heart rate, in Heart (PMID 26372, 9774366)
- the compound inhibits the reaction [Norepinephrine results in increased vasoconstriction], in Blood Vessels (PMID 9613798)
- the compound results in decreased vasoconstriction, in Blood Vessels (PMID 3021356)
- the compound results in decreased vasoconstriction, in Coronary Vessels (PMID 10334414)
- the compound results in increased vasodilation, in Cardiovascular System (PMID 102028)
- the compound results in increased vasodilation, in Blood Vessels (PMID 26372, 446138, 6160553)
- the compound results in increased vasodilation, in Coronary Vessels (PMID 10334414)
- [Phenylephrine co-treated with the compound] results in increased vasodilation, in Blood Vessels (PMID 11299277)

Compound: Phentolamine (MeSH D010646)
